Relations of Homo sapiens OTULINL in Comparative Toxicogenomics Database, through Pathway Commons
This database curates links between chemicals and genes. Its gene-to-gene pairs are inferred by rule, often only because both genes are linked to the same chemical, so the cited papers may not show a direct effect.

OTULINL has its expression controlled by NOG [PMID 27188386].
OTULINL is affected by 17beta-estradiol [PMID 19619570, 20660070]; 17beta-hydroxy-5alpha-androstan-3-one [PMID 29581250]; 2,3,7,8-tetrachlorodibenzodioxine [PMID 19619570, 33387578]; 4,4'-sulfonyldiphenol [PMID 31601247]; Copper [PMID 20971185]; Licochalcone B [PMID 33647349]; Resveratrol [PMID 23557933]; Selenium [PMID 19244175]; aldehyde [PMID 25014914]; all-trans-retinoic acid [PMID 23724009]; benzo[a]pyrene [PMID 20064835, 27901495]; bisphenol A [PMID 25181051, 26063408, 31601247, 33670352, 34947998]; butanal [PMID 26079696]; calcitriol [PMID 21592394]; cisplatin [PMID 27392435, 27594783]; copper(II) sulfate [PMID 19549813]; diallyl trisulfide [PMID 34995734]; disodium selenite [PMID 18175754]; dorsomorphin [PMID 27188386]; doxorubicin [PMID 30031762]; hydrogen peroxide [PMID 20044591]; niclosamide [PMID 36318118]; pentanal [PMID 26079696]; potassium chromate [PMID 22714537]; progesterone [PMID 18070364, 19690047, 20660070, 21795739].
OTULINL is affected by propanal [PMID 26079696]; sodium arsenite [PMID 34032870]; sulforaphane [PMID 31838189]; testosterone [PMID 21592394]; thimerosal [PMID 27188386]; trichostatin A [PMID 24935251]; valproic acid [PMID 23179753, 25192806, 25979313, 26272509, 27188386]; vorinostat [PMID 27188386].